Organism: Homo sapiens

Regulation collected from pathway and interaction resources:
1. MYC (Myc proto-oncogene protein) inhibits [this gene product] [SPIKE; PMID 17093053]
2. AR (Androgen receptor) regulates transcription of [this gene product] [HTRIdb; PMID 20610535]
3. Binding partners, no direction known: APP [HINT, InnateDB; PMID 21244100, 21832049]

Intercellular roles and location: ecm, extracellular, intracellular, secreted

Target: OLFML2A
Identifier: Q68BL7
Protein name: Olfactomedin-like protein 2A